Runx2: innate immunity interactions
Curated in InnateDB. Organism: Mus musculus.

Runx2 interacts with Bglap (physical association; Bglap dna). chromatin immunoprecipitation assay, osteoblast, bone, PMID 25714841
Runx2 interacts with Fgf18 (physical association; Fgf18 dna). chromatin immunoprecipitation assay, osteoblast, PMID 24764292
Runx2 interacts with Spp1 (physical association; Spp1 dna). unspecified method, PMID 9794229; unspecified method, PMID 16000302; chromatin immunoprecipitation assay, osteoblast, PMID 24764292
Tal1 interacts with Runx2 (physical association; Runx2 dna). chromatin immunoprecipitation assay, hematopoietic progenitor cell, hematopoietic cell line, PMID 19346495